Expanding the Horizons of Pre-Transplant Renal Vascular Assessment Using Ex Vivo Perfusion
Expanding the Horizons of Pre-Transplant Renal Vascular Assessment Using Ex Vivo Perfusion. Carolina Campos Pamplona, et al. Curr Issues Mol Biol. 2023 Jul;45(7):5437-5459. PMC10378498, F2

Schematic image of vascular contractility pathways in the endothelial cells (ECs). Purple labels indicate the nitric oxide (NO) signaling cascade, blue labels indicate the prostacyclin (PGI2) cascade, red labels indicate the thromboxane (TXA2) cascade and green labels indicate the endothelin-1 (ET-1) cascade. The main pathway of NO production starts with the activation of the endothelial enzyme nitric oxide synthase (eNOS) by an intracellular influx of calcium (Ca+) and/or an agonist signal to release Ca2+ from the endoplasmic reticulum (ER). Ca2+ is then modified by calmodulin (CaM) so that it can bind to eNOS, which then results in the production of NO. Once Ca2+ levels are generally depleted and more long-term vasodilation is needed, an alternative pathway is activated to stimulate NO production directly. Namely, the phosphorylation of eNOS via protein kinases (PK) in response to sheer stress on the cell surface. Both pathways culminate in sending NO to the smooth muscle cells (SMCs), which stimulates a decrease in Ca2+ levels and promotes relaxation; The PGI2pathway, a vasodilatory pathway that compensates for low NO levels, is mediated and catalyzed by cyclooxygenase enzyme 2 (COX-2), which is activated by sheer stress and ECs are damaged and exposed to inflammatory cytokines. The conversion of arachidonic acid (AA) into prostaglandin H2 (PGH2) by COX-2 is the initial step to synthesize PGI2. PGI2 then activates platelets and SMCs by binding to a prostacyclin receptor (IP). In response, SMCs produce adenosine monophosphate (cAMP) and activate protein kinase (PKA), which, in turn, relaxes the SMCs in the same way as NO. The binding of circulating PGI2 to their EC IP receptor can also promote vasodilation by stimulating eNOS; In contrast, the production of TXA2 induces vasoconstriction and platelet aggregation. Cyclooxygenase enzyme 1 (COX-1) converts AA into PGH2, which stimulates the isomerization of TXA2. In sequence, TXA2 binds to thromboxane-prostanoid receptors (TP) located in SMCs and platelets, therefore inducing platelet aggregation. Vasoconstriction by TXA2 can also occur by stimulating CA2+ release by the endoplasmic reticulum in SMCs. Lastly, the ET-1 pathway is regulated by inflammatory cells (interleukins and TNF-α) stimulation and reduction in NO and PGI2 levels. ET-1 receptors are present both in ECs (ETB1) and SMCs (ETA and ETB2). When SMC ET-1 receptors are activated, there is an influx of calcium due to the opening of the Ca2+ channels, causing vasoconstriction in a similar way as TXA2. In contrast, activation of ETB1 receptors in ECs causes vasodilation by stimulating the release of PGI2 and NO. When endothelial dysfunction occurs, EC ET-1 receptors are downregulated, and SMC ET-1 receptors are upregulated, therefore enhancing a vasoconstrictive environment. Image created with BioRender.
